hsa-miR-193b-3p
Mus musculus, miRTarBase

Content: experimentally tested microRNA to target interactions; genes are those of the organism named

Weak evidence from HITS-CLIP聽, PMID 24038734 (2):
Ptbp1 Tgfbr3
